Pathway figure: Necroptotic cell death pathway
Paper: Natural Products as Inducers of Non-Canonical Cell Death: A Weapon against Cancer. Giulia Greco, et al. Cancers (Basel). 2021 Jan;13(2):304. PMC7830727, F2
Candidate Homo sapiens genes, from OCR of the figure and alias matching: TRADD, TRAF2, TRAF1, FADD, MLKL

Caption: Schematic representation of necroptotic cell death pathway. cIAP1/2: Cellular inhibitors apoptosis proteins; CYL: Cylindromatosis; FADD: Fas-associated death domain; MLKL: Mixed lineage kinase domain-like; Nf-kB: Nuclear factor kappa-light-chain-enhancer of activated B cells; RIP1: Receptor-interacting protein 1; RIP3: Receptor-interacting protein 3; TNFα: Tumor necrosis factor alfa; TNFR1: Tumor necrosis factor receptor 1; TRADD: TNF Receptor-associated death domain; TRAF1/2: TNFR-associated factors 1/2.
